Reactions with no subsystem in Corynebacterium glutamicum ATCC 13032 (part 2 of 5)
Subsystem of iCBG21FR (BioModels MODEL2102050001), a genome-scale metabolic model of Corynebacterium glutamicum ATCC 13032. It holds 667 reactions and 241 genes.

- H2O + Hexadecenoyl-CoA (n-C16:1CoA) -> Hexadecenoate (n-C16:1) + H+ + CoA in the cytosol. Fatty-acid-CoA thioesterase (hexadecenoate), encoded by lcl_NC_006958_1_prot_WP_011015231_1_2466.
- 7 NAD+ + 8 CoA + ATP + 7 H2O + Hexadecenoate (n-C16:1) + 6 FAD -> 8 Acetyl-CoA + 7 H+ + AMP + 7 NADH + 6 FADH2 + Diphosphate in the cytosol. FAO11, no gene assigned.
- 7 Malonyl-CoA + 20 H+ + Acetyl-CoA + 14 NADPH -> 7 CO2 + 8 CoA + Hexadecanoate (n-C16:0) + 14 NADP+ + 6 H2O in the cytosol. B-ketoacyl synthetase (palmitate, n-C16:0) (EC 2.3.1.41, 2.3.1.85), encoded by lcl_NC_006958_1_prot_WP_011013534_1_283.
- ATP + 2-Acyl-sn-glycero-3-phosphoethanolamine (n-C16:0) + Hexadecanoate (n-C16:0) -> Phosphatidylethanolamine (dihexadecanoyl, n-C16:0) + AMP + Diphosphate in the cytosol. 2-acyl-glycerophospho-ethanolamine acyltransferase (n-C16:0) (EC 2.3.1.40), no gene assigned.
- ATP [cytosol] + Phosphatidylethanolamine (dihexadecanoyl, n-C16:0) [cytosol] + H2O [cytosol] -> Phosphatidylethanolamine (dihexadecanoyl, n-C16:0) [periplasm] + ADP [cytosol] + H+ [cytosol] + Phosphate [cytosol]. Phosphatidylethanolamine transport via ABC system (n-C16:0, periplasm), encoded by lcl_NC_006958_1_prot_WP_011014011_1_937 or lcl_NC_006958_1_prot_WP_011014362_1_1393 or lcl_NC_006958_1_prot_WP_011015020_1_2182.
- H2O + Phosphatidylethanolamine (dihexadecanoyl, n-C16:0) -> 2-Acyl-sn-glycero-3-phosphoethanolamine (n-C16:0) + H+ + Hexadecanoate (n-C16:0) in the periplasm. Phospholipase A1 (phosphatidylethanolamine, n-C16:0) (periplasm) (EC 3.1.1.32), no gene assigned.
- 2-Acyl-sn-glycero-3-phosphoethanolamine (n-C16:0) [periplasm] -> 2-Acyl-sn-glycero-3-phosphoethanolamine (n-C16:0) [cytosol]. 2-Acyl-sn-glycero-3-phosphoethanolamine (n-C16:0) transporter via facilitated diffusion (periplasm), no gene assigned.
- ATP [cytosol] + H+ [periplasm] + Hexadecanoate (n-C16:0) [periplasm] + CoA [cytosol] -> Palmitoyl-CoA (n-C16:0CoA) [cytosol] + AMP [cytosol] + H+ [cytosol] + Diphosphate [cytosol]. Fatty-acid-CoA ligase (hexadecanoate transport via vectoral Co-A coupling), encoded by lcl_NC_006958_1_prot_WP_011013532_1_281 or lcl_NC_006958_1_prot_WP_011265702_1_1162.
- Palmitoyl-CoA (n-C16:0CoA) + H2O -> H+ + Hexadecanoate (n-C16:0) + CoA in the cytosol. Fatty-acid-CoA thioesterase (hexadecanoate) (EC 3.1.2.2, 3.1.2.22), encoded by lcl_NC_006958_1_prot_WP_011015231_1_2466.
- Undecaprenyl diphosphate galactose-rhamnose-mannose-abequose + Acetyl-CoA -> Undecaprenyl diphosphate galactose-rhamnose-mannose-abequose-acetyl + CoA in the cytosol. O-antigen Acetyl-Transferase, no gene assigned.
- Undecaprenyl diphosphate galactose-rhamnose-mannose-abequose-acetyl [cytosol] + H+ [periplasm] -> Undecaprenyl diphosphate galactose-rhamnose-mannose-abequose-acetyl [periplasm] + H+ [cytosol]. O-antigen unit (O5) translocase, no gene assigned.
- Undecaprenyl diphosphate galactose-rhamnose-mannose-abequose-acetyl [periplasm] -> Undecaprenyl diphosphate galactose-rhamnose-mannose-abequose-acetyl [extracellular space]. O-antigen unit (O5) translocase, no gene assigned.
- S-Acetyldihydrolipoamide + CoA <-> Dihydrolipoamide + Acetyl-CoA in the cytosol. Pyruvate dehydrogenase (dihydrolipoamide) reversible (EC 2.3.1.12, 2.3.1.168), no gene assigned.
- Octadecanoate (n-C18:0) [periplasm] + H+ [periplasm] -> Octadecanoate (n-C18:0) [cytosol] + H+ [cytosol]. Octadecanoate transport via proton symport, no gene assigned.
- ATP + 5-amino-1-(5-phospho-D-ribosyl)imidazole + Bicarbonate -> Phosphate + 5-phosphoribosyl-5-carboxyaminoimidazole + H+ + ADP in the cytosol. Phosphoribosylaminoimidazole carboxylase (EC 6.3.4.18), encoded by lcl_NC_006958_1_prot_WP_011015145_1_2346.
- 5-amino-1-(5-phospho-D-ribosyl)imidazole-4-carboxylate <-> 5-phosphoribosyl-5-carboxyaminoimidazole in the cytosol. Phosphoribosylaminoimidazole carboxylase (mutase rxn) (EC 5.4.99.18), encoded by lcl_NC_006958_1_prot_WP_011015145_1_2346.
- D-Alanyl-D-alanine + H2O -> 2 D-Alanine in the cytosol. D-alanine-D-alanine dipeptidase (EC 3.4.13.22), encoded by lcl_NC_006958_1_prot_WP_011013810_1_657.
- H+ [extracellular space] + D-Alanine [extracellular space] <-> D-Alanine [cytosol] + H+ [cytosol]. D-alanine transport via proton symport, encoded by lcl_NC_006958_1_prot_WP_003863416_1_205 or lcl_NC_006958_1_prot_WP_080558826_1_458.
- L-Alanine [extracellular space] <-> L-Alanine [periplasm]. L-alanine transport via diffusion (extracellular to periplasm), no gene assigned.
- L-Alanine [periplasm] + H+ [periplasm] -> L-Alanine [cytosol] + H+ [cytosol]. L-alanine transport in via proton symport (periplasm), encoded by lcl_NC_006958_1_prot_WP_080558826_1_458.
- D-Glyceraldehyde + H+ + NADPH -> Glycerol + NADP+ in the cytosol. Alcohol dehydrogenase  glycerol  NADP (EC 1.1.1.372, 1.1.1.72, 1.1.1.2, 1.1.1.21), encoded by lcl_NC_006958_1_prot_WP_003858893_1_101.
- Glycerol [cytosol] <-> Glycerol [periplasm]. Glycerol transport via channel (periplasm), spontaneous (no gene).
- L-Prolinylglycine + H2O -> Glycine + L-Proline in the cytosol. Aminopeptidase (pro-gly), encoded by lcl_NC_006958_1_prot_WP_011265897_1_2096.
- Glycine [extracellular space] + H+ [extracellular space] <-> H+ [cytosol] + Glycine [cytosol]. Glycine reversible transport via proton symport, encoded by lcl_NC_006958_1_prot_WP_080558826_1_458.
- FAD + L-Proline -> H+ + FADH2 + 1-Pyrroline-5-carboxylate in the cytosol. Proline dehydrogenase (EC 1.5.-.-, 1.5.99.8), encoded by lcl_NC_006958_1_prot_WP_011013390_1_100.
- 2 H2O + 1-Pyrroline-5-carboxylate + NAD+ -> NADH + L-Glutamate + H+ in the cytosol. 1-pyrroline-5-carboxylate dehydrogenase (EC 1.5.1.12, 1.2.1.88), encoded by lcl_NC_006958_1_prot_WP_011013390_1_100.
- H+ [extracellular space] + L-Proline [extracellular space] <-> L-Proline [cytosol] + H+ [cytosol]. L proline reversible transport via proton symport, encoded by lcl_NC_006958_1_prot_WP_011014167_1_1128 or lcl_NC_006958_1_prot_WP_011015605_1_2929.
- H+ [periplasm] + L-Proline [periplasm] <-> H+ [cytosol] + L-Proline [cytosol]. L-proline reversible transport via proton symport (periplasm), encoded by lcl_NC_006958_1_prot_WP_011014160_1_1120 or lcl_NC_006958_1_prot_WP_011015605_1_2929.
- 499 H2O + Starch n=1200 repeat units (300 repeat units amylose, 900 repeat units amylopectin, corresponds to potatoe starch) -> 100 D-Glucose + 300 Maltotriose + 100 Maltose in the extracellular space. Starch hydrolysis by alpha-1,4-amylase and alpha-1,6 pullulanase, encoded by lcl_NC_006958_1_prot_WP_011013948_1_864.
- D-Glucose [extracellular space] <-> D-Glucose [periplasm]. Glucose transport via diffusion (extracellular to periplasm), no gene assigned.
- 199 H2O + Amylose (n=300 repeat units, alpha-1,4-glc) -> 100 D-Glucose + 100 Maltose in the extracellular space. Amylose hydrolysis by alpha-1,4-amylase, encoded by lcl_NC_006958_1_prot_WP_011013948_1_864.
- N-Acetyl-D-glucosamine(anhydrous)N-Acetylmuramic acid [extracellular space] <-> N-Acetyl-D-glucosamine(anhydrous)N-Acetylmuramic acid [periplasm]. GlcNAc-anhMurNAc transport via diffusion (extracellular to periplasm), no gene assigned.
- H2O + P1,P4-Bis(5'-adenosyl) tetraphosphate -> 2 H+ + 2 ADP in the cytosol. Ap4A hydrolase (EC 3.6.1.41), no gene assigned.
- H+ + 5-Amino-6-(5'-phosphoribosylamino)uracil + NADPH -> 5-Amino-6-(5'-phosphoribitylamino)uracil + NADP+ in the cytosol. 5-amino-6-(5-phosphoribosylamino)uracil reductase (EC 1.1.1.193), encoded by lcl_NC_006958_1_prot_WP_011014736_1_1795.
- H2O + 5-Amino-6-(5'-phosphoribitylamino)uracil -> 4-(1-D-Ribitylamino)-5-aminouracil + Phosphate in the cytosol. Pyrimidine phosphatase (EC 3.1.3.104, 3.1.3.-), no gene assigned.
- D Arabinose <-> D-Ribulose in the cytosol. L-fucose isomerase (EC 5.3.1.3), no gene assigned.
- Ribitol + NAD+ <-> NADH + D-Ribulose + H+ in the cytosol. Ribitol dehydrogenase (EC 1.1.1.56), no gene assigned.
- H+ [periplasm] + L-Arabinose [cytosol] -> L-Arabinose [periplasm] + H+ [cytosol]. L-arabinose transport via proton antiport (periplasm), encoded by lcl_NC_006958_1_prot_WP_003854698_1_647.
- L-Arabinose [extracellular space] <-> L-Arabinose [periplasm]. L-arabinose transport via diffusion (extracellular to periplasm), no gene assigned.
- L-Arginine [extracellular space] + ATP [cytosol] + H2O [cytosol] -> Phosphate [cytosol] + ADP [cytosol] + H+ [cytosol] + L-Arginine [cytosol]. L-arginine transport via ABC system (EC 3.6.3.21), encoded by lcl_NC_006958_1_prot_WP_003857536_1_1910 or lcl_NC_006958_1_prot_WP_003858826_1_1288 or (lcl_NC_006958_1_prot_WP_003858826_1_1288 and lcl_NC_006958_1_prot_WP_011265847_1_1852).
- Arsenite [extracellular space] <-> Arsenite [periplasm]. Arsenite transport via diffusion (extracellular to periplasm), no gene assigned.
- Arsenate [extracellular space] <-> Arsenate [periplasm]. Arsenate transporter (extracellular to periplasm), no gene assigned.
- H+ [periplasm] + Arsenate [periplasm] <-> H+ [cytosol] + Arsenate [cytosol]. Arsenate reversible transport via symport (periplasm), no gene assigned.
- Sodium [periplasm] + Arsenate [cytosol] -> Sodium [cytosol] + Arsenate [periplasm]. Arsenate transporter via sodium antiport (periplasm), encoded by lcl_NC_006958_1_prot_WP_011265757_1_1470.
- Reduced thioredoxin + Arsenate -> Oxidized thioredoxin + Arsenite + H2O in the cytosol. Arsenate reductase (thioredoxin) (EC 1.20.4.-, 1.20.4.4, 1.20.4.1), encoded by lcl_NC_006958_1_prot_WP_011014416_1_1472.
- Sodium [periplasm] + Arsenite [cytosol] -> Sodium [cytosol] + Arsenite [periplasm]. Arsenite transporter via sodium antiport (periplasm), encoded by lcl_NC_006958_1_prot_WP_011265757_1_1470.
- L-Aspartate [extracellular space] + ATP [cytosol] + H2O [cytosol] -> Phosphate [cytosol] + H+ [cytosol] + ADP [cytosol] + L-Aspartate [cytosol]. L-aspartate transport via ABC system (EC 3.6.3.21), encoded by lcl_NC_006958_1_prot_WP_011014778_1_1849 and lcl_NC_006958_1_prot_WP_011265847_1_1852.
- L-Aspartate [extracellular space] + H+ [extracellular space] <-> L-Aspartate [cytosol] + H+ [cytosol]. L aspartate reversible transport via proton symport, encoded by lcl_NC_006958_1_prot_WP_011015206_1_2431.
- L-Aspartate [extracellular space] <-> L-Aspartate [periplasm]. L-aspartate transport via diffusion (extracellular to periplasm), no gene assigned.
- ATP [cytosol] + H2O [cytosol] + L-Aspartate [periplasm] -> H+ [cytosol] + L-Aspartate [cytosol] + ADP [cytosol] + Phosphate [cytosol]. L-aspartate transport via ABC system (periplasm) (EC 3.6.3.21), encoded by lcl_NC_006958_1_prot_WP_011014778_1_1849 or lcl_NC_006958_1_prot_WP_011265847_1_1852 or (lcl_NC_006958_1_prot_WP_011014778_1_1849 and lcl_NC_006958_1_prot_WP_011265847_1_1852).
- H+ [periplasm] + L-Aspartate [periplasm] -> H+ [cytosol] + L-Aspartate [cytosol]. L-aspartate transport in via proton symport (periplasm), encoded by lcl_NC_006958_1_prot_WP_011015206_1_2431.
- ATP + H2O + H+ -> Ammonium + ITP in the cytosol. ATP amine hydrolysis (spontaneous) (EC 3.5.4.18, 3.5.4.17), spontaneous (no gene).
- Beta-Alanine [extracellular space] + H+ [extracellular space] -> Beta-Alanine [cytosol] + H+ [cytosol]. Beta Alanine transport in via proton symport, encoded by lcl_NC_006958_1_prot_WP_011014125_1_1074.
- Beta-Alanine [extracellular space] <-> Beta-Alanine [periplasm]. Beta-alanine transport via diffusion (extracellular to periplasm), no gene assigned.
- Beta-Alanine [periplasm] + H+ [periplasm] -> Beta-Alanine [cytosol] + H+ [cytosol]. Beta-alanine transport in via proton symport (periplasm), encoded by lcl_NC_006958_1_prot_WP_080558826_1_458.
- H2O + Cellobiose -> 2 D-Glucose in the extracellular space. Beta glucosidase  cellobiose (EC 3.2.1.21, 3.2.1.74), encoded by lcl_NC_006958_1_prot_WP_011015429_1_2715.
- H2O + Alpha Methyl D glucoside -> D-Glucose + Methanol in the extracellular space. Beta glucosidase  methyl alpha D glucoside (EC 3.2.1.21), encoded by lcl_NC_006958_1_prot_WP_011015429_1_2715.
- H2O + Beta Methylglucoside -> D-Glucose + Methanol in the extracellular space. Beta glucosidase (EC 3.2.1.21), encoded by lcl_NC_006958_1_prot_WP_011015429_1_2715.
- Bimane [cytosol] <-> Bimane [extracellular space]. BMNt, no gene assigned.
- Butanesulfonate [extracellular space] <-> Butanesulfonate [periplasm]. Butanesulfonate transport via diffusion (extracellular to periplasm), no gene assigned.
- Sodium [periplasm] + Butyrate (n-C4:0) [periplasm] -> Sodium [cytosol] + Butyrate (n-C4:0) [cytosol]. Butyrate transport via sodium symport (periplasm), encoded by lcl_NC_006958_1_prot_WP_011013917_1_810.
- Benzoate [extracellular space] <-> Benzoate [periplasm]. Benzoate transport via diffusion (extracellular to periplasm), no gene assigned.
- H+ [periplasm] + Benzoate [periplasm] -> Benzoate [cytosol] + H+ [cytosol]. Benzoate transport in via proton symport (periplasm), encoded by lcl_NC_006958_1_prot_WP_011014103_1_1043.
- H2O + Cdp diacylglycerol (C16:0, C19:0) -> 1,2-sn-glycerol 3-phosphate + 2 H+ + CMP in the cytosol. CDP-Diacylglycerol pyrophostatase (C16:0, C19:0), no gene assigned.
- Cdp diacylglycerol (C19:0, C19:0) + H2O -> 1,2-sn-glycerol 3-phosphate + 2 H+ + CMP in the cytosol. CDAPPA190, no gene assigned.
- H2O + Cyclic diguanosine monophosphate -> H+ + 5-Phosphoguanylyl(3->5)guanosine in the cytosol. 3,5-cyclic-nucleotide phosphodiesterase, encoded by lcl_NC_006958_1_prot_WP_011013452_1_182 or lcl_NC_006958_1_prot_WP_011013524_1_270 or lcl_NC_006958_1_prot_WP_011014067_1_1007.
- H2O + 5-Phosphoguanylyl(3->5)guanosine -> 2 GMP + H+ in the cytosol. Linear diguanylate phosphodiesterase, no gene assigned.
- Cys-Gly [extracellular space] <-> Cys-Gly [periplasm]. L-Cysteinylglycine transport via diffusion (extracellular to periplasm), no gene assigned.
- Choline [extracellular space] + H+ [extracellular space] <-> H+ [cytosol] + Choline [cytosol]. Choline transport via proton symport, encoded by lcl_NC_006958_1_prot_WP_011015032_1_2195.
- Choline [extracellular space] <-> Choline [periplasm]. Choline transport via diffusion (extracellular to periplasm), no gene assigned.
- Choline [periplasm] + H+ [periplasm] -> H+ [cytosol] + Choline [cytosol]. Choline transport via proton symport (periplasm), encoded by lcl_NC_006958_1_prot_WP_011015032_1_2195.
- 5-O-(1-Carboxyvinyl)-3-phosphoshikimate -> Phosphate + Chorismate in the cytosol. Chorismate synthase (EC 4.2.3.5), encoded by lcl_NC_006958_1_prot_WP_011014488_1_1578.
- Chorismate -> Prephenate in the cytosol. Chorismate mutase (EC 5.4.99.5), no gene assigned.
- Citrate [extracellular space] <-> Citrate [periplasm]. Citrate transport via diffusion (extracellular to periplasm), no gene assigned.
- Citrate [periplasm] + H+ [periplasm] -> H+ [cytosol] + Citrate [cytosol]. Citrate proton symport periplasm, encoded by lcl_NC_006958_1_prot_2936 or lcl_NC_006958_1_prot_WP_011265455_1_68.
- Citrate <-> Isocitrate in the cytosol. Aconitate hydratase (EC 4.2.1.3), encoded by lcl_NC_006958_1_prot_WP_003862306_1_1499.
- H+ [periplasm] + Isocitrate [periplasm] <-> H+ [cytosol] + Isocitrate [cytosol]. Isocitrate transport in via proton symport, encoded by lcl_NC_006958_1_prot_2936 or lcl_NC_006958_1_prot_WP_011265455_1_68.
- H2O + Cardiolipin (tetradodecanoyl, n-C12:0) -> Phosphatidylglycerol (didodecanoyl, n-C12:0) + 1,2-didodecanoyl-sn-glycerol 3-phosphate + H+ in the periplasm. Cardiolipin hydrolase (periplasm, n-C12:0), no gene assigned.
- H2O + 1,2-didodecanoyl-sn-glycerol 3-phosphate -> 1,2-Diacyl-sn-glycerol (didodecanoyl, n-C12:0) + Phosphate in the periplasm. Phosphatidate phosphatase (periplasmic, n-C12:0), no gene assigned.
- 1,2-Diacyl-sn-glycerol (didodecanoyl, n-C12:0) [periplasm] -> 1,2-Diacyl-sn-glycerol (didodecanoyl, n-C12:0) [cytosol]. 1,2 diacylglycerol transport via flipping (periplasm to cytoplasm, n-C12:0), no gene assigned.
- ATP + 1,2-Diacyl-sn-glycerol (didodecanoyl, n-C12:0) -> 1,2-didodecanoyl-sn-glycerol 3-phosphate + H+ + ADP in the cytosol. Diacylglycerol kinase (n-C12:0), encoded by lcl_NC_006958_1_prot_WP_011015227_1_2457.
- Cardiolipin (tetratetradecanoyl, n-C14:0) + H2O -> Phosphatidylglycerol (ditetradecanoyl, n-C14:0) + 1,2-ditetradecanoyl-sn-glycerol 3-phosphate + H+ in the periplasm. Cardiolipin hydrolase (periplasm, n-C14:0), no gene assigned.
- 1,2-ditetradecanoyl-sn-glycerol 3-phosphate + H2O -> 1,2-Diacyl-sn-glycerol (ditetradecanoyl, n-C14:0) + Phosphate in the periplasm. Phosphatidate phosphatase (periplasmic, n-C14:0), no gene assigned.
- 1,2-Diacyl-sn-glycerol (ditetradecanoyl, n-C14:0) [periplasm] -> 1,2-Diacyl-sn-glycerol (ditetradecanoyl, n-C14:0) [cytosol]. 1,2 diacylglycerol transport via flipping (periplasm to cytoplasm, n-C14:0), no gene assigned.
- ATP + 1,2-Diacyl-sn-glycerol (ditetradecanoyl, n-C14:0) -> H+ + ADP + 1,2-ditetradecanoyl-sn-glycerol 3-phosphate in the cytosol. Diacylglycerol kinase (n-C14:0), encoded by lcl_NC_006958_1_prot_WP_011015227_1_2457.
- H2O [cytosol] + ATP [cytosol] + 1,2-ditetradecanoyl-sn-glycerol 3-phosphate [cytosol] -> 1,2-ditetradecanoyl-sn-glycerol 3-phosphate [periplasm] + H+ [cytosol] + ADP [cytosol] + Phosphate [cytosol]. Phosphatidate transport via ABC system (n-C14:0, periplasm), encoded by lcl_NC_006958_1_prot_WP_011014011_1_937 or lcl_NC_006958_1_prot_WP_011014362_1_1393 or lcl_NC_006958_1_prot_WP_011015020_1_2182.
- H2O + Cardiolipin (tetrahexadecanoyl, n-C16:0) -> H+ + Phosphatidylglycerol (dihexadecanoyl, n-C16:0) + 1,2-dihexadecanoyl-sn-glycerol 3-phosphate in the periplasm. Cardiolipin hydrolase (periplasm, n-C16:0), no gene assigned.
- H2O + 1,2-dihexadecanoyl-sn-glycerol 3-phosphate -> H+ + Hexadecanoate (n-C16:0) + 1-hexadecanoyl-sn-glycerol 3-phosphate in the periplasm. Phospholipase A2 (phosphatidate, n-C16:0) (periplasm) (EC 3.1.1.4), no gene assigned.
- H2O + 1-hexadecanoyl-sn-glycerol 3-phosphate -> Glycerol 3-phosphate + H+ + Hexadecanoate (n-C16:0) in the periplasm. Lysophospholipase L1 (2-acylglycerophosphotidate, n-C16:0) (periplasm) (EC 3.1.1.5), no gene assigned.
- H2O + Cardiolipin (tetrahexadec-9-enoyl, n-C16:1) -> Phosphatidylglycerol (dihexadec-9-enoyl, n-C16:1) + 1,2-dihexadec-9-enoyl-sn-glycerol 3-phosphate + H+ in the periplasm. Cardiolipin hydrolase (periplasm, n-C16:1), no gene assigned.
- H2O + 1,2-dihexadec-9-enoyl-sn-glycerol 3-phosphate -> 1,2-Diacyl-sn-glycerol (dihexadec-9-enoyl, n-C16:1) + Phosphate in the periplasm. Phosphatidate phosphatase (periplasmic, n-C16:1), no gene assigned.
- 1,2-Diacyl-sn-glycerol (dihexadec-9-enoyl, n-C16:1) [periplasm] -> 1,2-Diacyl-sn-glycerol (dihexadec-9-enoyl, n-C16:1) [cytosol]. 1,2 diacylglycerol transport via flipping (periplasm to cytoplasm, n-C16:1), no gene assigned.
- ATP + 1,2-Diacyl-sn-glycerol (dihexadec-9-enoyl, n-C16:1) -> ADP + 1,2-dihexadec-9-enoyl-sn-glycerol 3-phosphate + H+ in the cytosol. Diacylglycerol kinase (n-C16:1), encoded by lcl_NC_006958_1_prot_WP_011015227_1_2457.
- ATP [cytosol] + H2O [cytosol] + 1,2-dihexadec-9-enoyl-sn-glycerol 3-phosphate [cytosol] -> 1,2-dihexadec-9-enoyl-sn-glycerol 3-phosphate [periplasm] + Phosphate [cytosol] + H+ [cytosol] + ADP [cytosol]. Phosphatidate transport via ABC system (n-C16:1, periplasm), encoded by lcl_NC_006958_1_prot_WP_011014011_1_937 or lcl_NC_006958_1_prot_WP_011014362_1_1393 or lcl_NC_006958_1_prot_WP_011015020_1_2182.
- H2O + Cardiolipin (tetraoctadecanoyl, n-C18:0) -> 1,2-dioctadecanoyl-sn-glycerol 3-phosphate + Phosphatidylglycerol (dioctadecanoyl, n-C18:0) + H+ in the periplasm. Cardiolipin hydrolase (periplasm, n-C18:0), no gene assigned.
- H2O + 1,2-dioctadecanoyl-sn-glycerol 3-phosphate -> 1,2-Diacyl-sn-glycerol (dioctadecanoyl, n-C18:0) + Phosphate in the periplasm. Phosphatidate phosphatase (periplasmic, n-C18:0), no gene assigned.
- 1,2-Diacyl-sn-glycerol (dioctadecanoyl, n-C18:0) [periplasm] -> 1,2-Diacyl-sn-glycerol (dioctadecanoyl, n-C18:0) [cytosol]. 1,2 diacylglycerol transport via flipping (periplasm to cytoplasm, n-C18:0), no gene assigned.
- 1,2-Diacyl-sn-glycerol (dioctadecanoyl, n-C18:0) + ATP -> H+ + 1,2-dioctadecanoyl-sn-glycerol 3-phosphate + ADP in the cytosol. Diacylglycerol kinase (n-C18:0), encoded by lcl_NC_006958_1_prot_WP_011015227_1_2457.
- ATP [cytosol] + 1,2-dioctadecanoyl-sn-glycerol 3-phosphate [cytosol] + H2O [cytosol] -> 1,2-dioctadecanoyl-sn-glycerol 3-phosphate [periplasm] + Phosphate [cytosol] + H+ [cytosol] + ADP [cytosol]. Phosphatidate transport via ABC system (n-C18:0, periplasm), encoded by lcl_NC_006958_1_prot_WP_011014011_1_937 or lcl_NC_006958_1_prot_WP_011014362_1_1393 or lcl_NC_006958_1_prot_WP_011015020_1_2182.
- H2O + Cardiolipin (tetraoctadec-11-enoyl, n-C18:1) -> H+ + Phosphatidylglycerol (dioctadec-11-enoyl, n-C18:1) + 1,2-dioctadec-11-enoyl-sn-glycerol 3-phosphate in the periplasm. Cardiolipin hydrolase (periplasm, n-C18:1), no gene assigned.
- Chloride [extracellular space] <-> Chloride [periplasm]. Chloride (Cl-1) transport via diffusion (extracellular to periplasm), no gene assigned.
- H+ [cytosol] + 2 Chloride [periplasm] -> H+ [periplasm] + 2 Chloride [cytosol]. Chloride transport out via proton antiport (2:1) (periplasm), encoded by lcl_NC_006958_1_prot_WP_011013359_1_64.
- CO2 [extracellular space] <-> CO2 [cytosol]. CO2 transporter via diffusion, spontaneous (no gene).
- Coproporphyrinogen III + 2 H+ + O2 -> Protoporphyrinogen IX + 2 CO2 + 2 H2O in the cytosol. Coproporphyrinogen oxidase (O2 required) (EC 1.3.3.3), encoded by lcl_NC_006958_1_prot_WP_011015017_1_2176.
- D-Carnitine [periplasm] + H+ [periplasm] <-> D-Carnitine [cytosol] + H+ [cytosol]. D-carnitine outward transport (H+ antiport), encoded by lcl_NC_006958_1_prot_WP_011015605_1_2929.
- L-Carnitine [extracellular space] <-> L-Carnitine [periplasm]. L-carnitine transport via diffusion (extracellular to periplasm), no gene assigned.
- H+ [periplasm] + L-Carnitine [periplasm] <-> L-Carnitine [cytosol] + H+ [cytosol]. L-carnitine outward transport (H+ antiport), encoded by lcl_NC_006958_1_prot_WP_011015605_1_2929.
- L-Carnitine [periplasm] + Gamma-butyrobetaine [cytosol] -> Gamma-butyrobetaine [periplasm] + L-Carnitine [cytosol]. Carnitine/butyrobetaine antiporter (periplasm), no gene assigned.
- Gamma-butyrobetaine [extracellular space] <-> Gamma-butyrobetaine [periplasm]. Gamma-butyrobetaine transport via diffusion (extracellular to periplasm), no gene assigned.
- Chromate [cytosol] + H+ [periplasm] -> Chromate [periplasm] + H+ [cytosol]. Chromate transport out via proton antiport (cytoplasm to periplasm), encoded by lcl_NC_006958_1_prot_WP_011015130_1_2326.
- ATP [cytosol] + H2O [cytosol] + Crotonobetaine [periplasm] -> Crotonobetaine [cytosol] + Phosphate [cytosol] + H+ [cytosol] + ADP [cytosol]. Crotonobetaine transport via ABC system (periplasm), no gene assigned.
- H+ [periplasm] + Crotonobetaine [periplasm] <-> Crotonobetaine [cytosol] + H+ [cytosol]. Cronobetaine outward transport (H+ antiport), encoded by lcl_NC_006958_1_prot_WP_011015605_1_2929.
- Cu+ [extracellular space] <-> Cu+ [periplasm]. Copper (Cu+1) transport via diffusion (extracellular to periplasm), no gene assigned.
- 4 Cu+ + 4 H+ + O2 -> 2 H2O + 4 Cu2+ in the periplasm. Cuprous Oxidase (Cu+1) (EC 1.16.3.-), encoded by lcl_NC_006958_1_prot_WP_011013995_1_919.
- Cu2+ [periplasm] -> Cu2+ [cytosol]. Copper transport in via permease (no H+), encoded by lcl_NC_006958_1_prot_WP_011014363_1_1394.
- ATP [cytosol] + Cu2+ [cytosol] + H2O [cytosol] -> Phosphate [cytosol] + ADP [cytosol] + H+ [cytosol] + Cu2+ [periplasm]. Copper (Cu+2) ABC transporter (periplasm) (EC 3.6.3.4, 3.6.3.-), encoded by lcl_NC_006958_1_prot_WP_011015537_1_2842.
- ATP [cytosol] + Cu2+ [periplasm] + H2O [cytosol] -> Phosphate [cytosol] + Cu2+ [cytosol] + H+ [cytosol] + ADP [cytosol]. Copper transport via ABC system (periplasm) (EC 3.6.3.4), encoded by lcl_NC_006958_1_prot_WP_011013330_1_29 and lcl_NC_006958_1_prot_WP_011015133_1_2331.
- ATP [cytosol] + Cu2+ [cytosol] + H2O [cytosol] -> ADP [cytosol] + Cu2+ [extracellular space] + H+ [cytosol] + Phosphate [cytosol]. Copper export via ATPase (EC 3.6.3.4, 3.6.3.-), encoded by lcl_NC_006958_1_prot_WP_003861284_1_1140 or lcl_NC_006958_1_prot_WP_011015526_1_2830 or lcl_NC_006958_1_prot_WP_011265547_1_377.
- ATP [cytosol] + H2O [cytosol] + Cu2+ [extracellular space] -> Cu2+ [cytosol] + H+ [cytosol] + ADP [cytosol] + Phosphate [cytosol]. Copper transport via ABC system (EC 3.6.3.4), encoded by lcl_NC_006958_1_prot_WP_011265547_1_377.
- Cytidine [extracellular space] + H+ [extracellular space] -> H+ [cytosol] + Cytidine [cytosol]. Cytidine transport in via proton symport, no gene assigned.
- Diacetyl [cytosol] + H+ [extracellular space] -> H+ [cytosol] + Diacetyl [extracellular space]. Diacetyl transport out via proton antiport, no gene assigned.
- H+ [periplasm] + D Arabinose [cytosol] -> H+ [cytosol] + D Arabinose [periplasm]. D-arabinose transport via proton antiport (periplasm), encoded by lcl_NC_006958_1_prot_WP_003854698_1_647 or lcl_NC_006958_1_prot_WP_011013448_1_178.
- D Arabinose [extracellular space] <-> D Arabinose [periplasm]. D-arabinose transport via diffusion (extracellular to periplasm), encoded by lcl_NC_006958_1_prot_WP_011013439_1_166.
- D-Ribulose 5-phosphate -> H+ + Formate + 3,4-dihydroxy-2-butanone 4-phosphate in the cytosol. 3,4-Dihydroxy-2-butanone-4-phosphate synthase (EC 4.1.99.12), no gene assigned.
- Formate + NAD+ -> NADH + CO2 in the cytosol. Formate dehydrogenase (EC 1.2.1.2), encoded by lcl_NC_006958_1_prot_WP_011013707_1_509 and lcl_NC_006958_1_prot_WP_011265574_1_511.
- Decanoate (n-C10:0) [extracellular space] <-> Decanoate (n-C10:0) [periplasm]. Decanoate transport via diffusion (extracellular to periplasm), no gene assigned.
- ATP [cytosol] + H+ [periplasm] + Decanoate (n-C10:0) [periplasm] + CoA [cytosol] -> AMP [cytosol] + Decanoyl-CoA (n-C10:0CoA) [cytosol] + H+ [cytosol] + Diphosphate [cytosol]. Fatty-acid-CoA ligase (decanoate transport via vectoral Co-A coupling), encoded by lcl_NC_006958_1_prot_WP_011013532_1_281 or lcl_NC_006958_1_prot_WP_011265702_1_1162.
- H2O + Decanoyl-CoA (n-C10:0CoA) -> Decanoate (n-C10:0) + H+ + CoA in the cytosol. Fatty-acid-CoA thioesterase (decanoate) (EC 3.1.2.2), no gene assigned.
- 7 Isopentenyl diphosphate + Farnesyl diphosphate -> 7 Diphosphate + (E,E,E,E,E,E,E,Z,Z) Decaprenyl diphosphate in the cytosol. DCPDPS, no gene assigned.
- Dodecanoate (n-C12:0) [extracellular space] -> Dodecanoate (n-C12:0) [periplasm]. Fatty acid (dodecanoate) transport via facilitated irreversible diffusion (extracellular to periplasm), no gene assigned.
- H+ [periplasm] + Dodecanoate (n-C12:0) [periplasm] -> H+ [cytosol] + Dodecanoate (n-C12:0) [cytosol]. Dodecanoate transport via proton symport, no gene assigned.
- ATP + 2-Acyl-sn-glycero-3-phosphoethanolamine (n-C12:0) + Dodecanoate (n-C12:0) -> AMP + Diphosphate + Phosphatidylethanolamine (didodecanoyl, n-C12:0) in the cytosol. 2-acyl-glycerophospho-ethanolamine acyltransferase (n-C12:0), no gene assigned.
- ATP [cytosol] + Phosphatidylethanolamine (didodecanoyl, n-C12:0) [cytosol] + H2O [cytosol] -> Phosphatidylethanolamine (didodecanoyl, n-C12:0) [periplasm] + Phosphate [cytosol] + H+ [cytosol] + ADP [cytosol]. Phosphatidylethanolamine transport via ABC system (n-C12:0, periplasm), encoded by lcl_NC_006958_1_prot_WP_011014011_1_937 or lcl_NC_006958_1_prot_WP_011014362_1_1393 or lcl_NC_006958_1_prot_WP_011015020_1_2182.
- Phosphatidylethanolamine (didodecanoyl, n-C12:0) + H2O -> 2-Acyl-sn-glycero-3-phosphoethanolamine (n-C12:0) + H+ + Dodecanoate (n-C12:0) in the periplasm. Phospholipase A1 (phosphatidylethanolamine, n-C12:0) (periplasm), no gene assigned.
- 2-Acyl-sn-glycero-3-phosphoethanolamine (n-C12:0) [periplasm] -> 2-Acyl-sn-glycero-3-phosphoethanolamine (n-C12:0) [cytosol]. 2-Acyl-sn-glycero-3-phosphoethanolamine (n-C12:0) transporter via facilitated diffusion (periplasm), no gene assigned.
- ATP [cytosol] + H+ [periplasm] + Dodecanoate (n-C12:0) [periplasm] + CoA [cytosol] -> Dodecanoyl-CoA (n-C12:0CoA) [cytosol] + AMP [cytosol] + H+ [cytosol] + Diphosphate [cytosol]. Fatty-acid-CoA ligase (dodecanoate transport via vectoral Co-A coupling), encoded by lcl_NC_006958_1_prot_WP_011013532_1_281 or lcl_NC_006958_1_prot_WP_011265702_1_1162.
- Dodecanoyl-CoA (n-C12:0CoA) + H2O -> CoA + Dodecanoate (n-C12:0) + H+ in the cytosol. Fatty-acid-CoA thioesterase (dodecanoate) (EC 3.1.2.2), no gene assigned.